Reaction: 1,2-Diacyl-sn-glycerol(20:5(5Z,8Z,11Z,14Z,17Z)/20:5(5Z,8Z,11Z,14Z,17Z)) (MNXM1091561) + Phosphatidylethanolamine(16:0/18:3(6Z,9Z,12Z)) (MNXM1093851) = Triacylglycerol (20:5(5Z,8Z,11Z,14Z,17Z)/20:5(5Z,8Z,11Z,14Z,17Z)/18:3(6Z,9Z,12Z)) (MNXM1094230) + 1-hexadecanoyl-sn-glycero-3-phosphoethanolamine (MNXM32511)
Not balanced or not checked.
Compounds:
- 1,2-Diacyl-sn-glycerol(20:5(5Z,8Z,11Z,14Z,17Z)/20:5(5Z,8Z,11Z,14Z,17Z)) (MNXM1091561; biggM:12dgr205n3)
- Phosphatidylethanolamine(16:0/18:3(6Z,9Z,12Z)) (MNXM1093851; biggM:pe160183n6)
- Triacylglycerol (20:5(5Z,8Z,11Z,14Z,17Z)/20:5(5Z,8Z,11Z,14Z,17Z)/18:3(6Z,9Z,12Z)) (MNXM1094230; biggM:tag205n3205n3183n6)
- 1-hexadecanoyl-sn-glycero-3-phosphoethanolamine (MNXM32511; chebi:73004), C21H44NO7P, charge 0, SMILES CCCCCCCCCCCCCCCC(=O)OC[C@@H](O)COP(=O)([O-])OCC[NH3+]

The same reaction in each source database:
- BiGG: 1-Acyl-sn-glycero-3-phosphoethanolamine (n-C16:0) + Triacylglycerol (20:5(5Z,8Z,11Z,14Z,17Z)/20:5(5Z,8Z,11Z,14Z,17Z)/18:3(6Z,9Z,12Z)) = 1,2-Diacyl-sn-glycerol(20:5(5Z,8Z,11Z,14Z,17Z)/20:5(5Z,8Z,11Z,14Z,17Z)) + Phosphatidylethanolamine(16:0/18:3(6Z,9Z,12Z))

Names: Phospholipid: diacylglycerol acyltransferase (20:5(5Z,8Z,11Z,14Z,17Z)/20:5(5Z,8Z,11Z,14Z,17Z)/18:3(6Z,9Z,12Z))

Source identifiers: BiGG PLDAGAT_EPA_EPA_GLNA_PE_10_c
MetaNetX MNXR161140
